PIK3R4 (Homo sapiens): relations recorded in Comparative Toxicogenomics Database
Pathway Commons computed the links between genes from records about chemicals. Many just mean that two genes share a chemical or a treatment in the cited papers.

PIK3R4 is affected by 2,2',4,4'-Tetrabromodiphenyl ether [PMID 31675489]; 2,4-dibromophenyl 2,4,6-tribromophenyl ether [PMID 31675489]; 3,3',5,5'-tetrabromobisphenol A [PMID 31675489]; FR900359 [PMID 37730182]; Mercury [PMID 16823088]; N(alpha)-methyl-L-tryptophan [PMID 31054353]; Zinc deficiency [PMID 16870260]; aristolochic acid A [PMID 33212167]; atrazine [PMID 22378314]; bisphenol A [PMID 31601247, 31675489]; copper(II) sulfate [PMID 19549813]; cyclosporin A [PMID 20106945]; decabromodiphenyl ether [PMID 31675489]; doxorubicin [PMID 29803840]; ivermectin [PMID 32959892]; mesotrione [PMID 34516295]; nickel atom [PMID 23195993]; piroxicam [PMID 21858171]; ribonucleotide; sodium arsenite [PMID 33939924]; sunitinib [PMID 31533062]; zinc dichloride [PMID 16870260].
PIK3R4 is in a complex with CAPRIN1.